L-histidine biosynthesis in Geobacillus thermodenitrificans (strain NG80-2)

Class: Amino-acid biosynthesis

Sub-pathway: L-histidine from 5-phospho-alpha-D-ribose 1-diphosphate
Step 1 of 9: ATP phosphoribosyltransferase, gene hisG (GTNG_3026), UniProt A4ISR7, EC 2.4.2.17
  1-(5-phospho-beta-D-ribosyl)-ATP + diphosphate = 5-phospho-alpha-D-ribose 1-diphosphate + ATP [RHEA:18473]
  Location: Cytoplasm
  Evidence for the pathway: by sequence model
Step 1 of 9: ATP phosphoribosyltransferase regulatory subunit, gene hisZ (GTNG_3027), UniProt A4ISR8
  Location: Cytoplasm
  Function: Required for the first step of histidine biosynthesis. May allow the feedback regulation of ATP phosphoribosyltransferase activity by histidine.
  Evidence for the pathway: by sequence model
Step 4 of 9: 1-(5-phosphoribosyl)-5-[(5-phosphoribosylamino)methylideneamino] imidazole-4-carboxamide isomerase, gene hisA (GTNG_3022), UniProt A4ISR3, EC 5.3.1.16
  1-(5-phospho-beta-D-ribosyl)-5-[(5-phospho-beta-D-ribosylamino)methylideneamino]imidazole-4-carboxamide = 5-[(5-phospho-1-deoxy-D-ribulos-1-ylimino)methylamino]-1-(5-phospho-beta-D-ribosyl)imidazole-4-carboxamide [RHEA:15469]
  Location: Cytoplasm
  Evidence for the pathway: by sequence model
Step 5 of 9: Imidazole glycerol phosphate synthase subunit HisF, gene hisF (GTNG_3021), UniProt A4ISR2, EC 4.3.2.10
  5-[(5-phospho-1-deoxy-D-ribulos-1-ylimino)methylamino]-1-(5-phospho-beta-D-ribosyl)imidazole-4-carboxamide + L-glutamine = D-erythro-1-(imidazol-4-yl)glycerol 3-phosphate + 5-amino-1-(5-phospho-beta-D-ribosyl)imidazole-4-carboxamide + L-glutamate + H(+) [RHEA:24793]
  Location: Cytoplasm
  Evidence for the pathway: by sequence model
Step 5 of 9: Imidazole glycerol phosphate synthase subunit HisH, gene hisH (GTNG_3023), UniProt A4ISR4, EC 4.3.2.10, 3.5.1.2
  5-[(5-phospho-1-deoxy-D-ribulos-1-ylimino)methylamino]-1-(5-phospho-beta-D-ribosyl)imidazole-4-carboxamide + L-glutamine = D-erythro-1-(imidazol-4-yl)glycerol 3-phosphate + 5-amino-1-(5-phospho-beta-D-ribosyl)imidazole-4-carboxamide + L-glutamate + H(+) [RHEA:24793]
  L-glutamine + H2O = L-glutamate + NH4(+) [RHEA:15889]
  Location: Cytoplasm
  Function: IGPS catalyzes the conversion of PRFAR and glutamine to IGP, AICAR and glutamate. The HisH subunit catalyzes the hydrolysis of glutamine to glutamate and ammonia as part of the synthesis of IGP and AICAR. The resulting ammonia molecule is channeled to the active site of HisF.
  Evidence for the pathway: by sequence model
Step 6 of 9: Imidazoleglycerol-phosphate dehydratase, gene hisB (GTNG_3024), UniProt A4ISR5, EC 4.2.1.19
  D-erythro-1-(imidazol-4-yl)glycerol 3-phosphate = 3-(imidazol-4-yl)-2-oxopropyl phosphate + H2O [RHEA:11040]
  Location: Cytoplasm
  Evidence for the pathway: by sequence model
Step 7 of 9: Histidinol-phosphate aminotransferase, gene hisC (GTNG_2132), UniProt A4IQ80, EC 2.6.1.9
  L-histidinol phosphate + 2-oxoglutarate = 3-(imidazol-4-yl)-2-oxopropyl phosphate + L-glutamate [RHEA:23744]
  Cofactors: pyridoxal 5'-phosphate
  Evidence for the pathway: by sequence model
